ATP6V0A2 (ATPase, H+ transporting, lysosomal V0 subunit a2)
Signalling relations curated in SPIKE. Organism: Homo sapiens.

- Upstream: ATM regulates (effect not stated) ATP6V0A2 by phosphorylation [Matsuoka 2007, PMID 17525332]
- Interacts with: CYTH2 (Y2H) [PMID 16415858, 17145710]